Sco-GEM: pentalenolactone biosynthesis
Organism: Streptomyces coelicolor A3(2)
2 reactions and 4 genes.
The model file names no subsystems; reactions are grouped by the subsystem or pathway that their identifiers have in BiGG, VMH, KEGG or MetaCyc, so a group may be only a fragment of its pathway.

1. 1-deoxy-11-oxopentalenate oxygenase, EC 1.14.13.170
   1-deoxy-11-oxopentalenate + H+ + NADPH + O2 -> H2O + NADP+ + pentalenolactoneD  (cytoplasm)
   Genes: G_SCO0300 [SCO0300]
   Rhea 34638; MetaNetX MNXR113520

2. pentalenolactone synthase, EC 1.14.19.8
   2 Reduced ferredoxin + 2 H+ + O2 + pentalenolactoneF -> 2 Oxidized ferredoxin + 2 H2O + pentalenolactone  (cytoplasm)
   Genes: G_SCO3099 [SCO3099] or G_SCO3636 [SCO3636] or G_SCO3770 [SCO3770]
   Rhea 34578; KEGG R10162; MetaNetX MNXR113528

Genes: G_SCO0300, G_SCO3099, G_SCO3636, G_SCO3770